BDNFloop-model-Zhang-2016.ode (SBML model, repository matthiaskoenig/sbmlutils)

XPP model
This model was converted from XPP ode format to SBML using sbmlutils-0.1.5a6.
#Readme: The author recommend to run the code in silent mode. The data will be output in test.txt. #When to do parameter sensitivity analysis, use command 'RANGE=1, RANGEOVER=step, RANGESTEP=1100, RANGELOW=0, RANGEHIGH=1100, RANGERESET=yes, RANGEOLDIC=yes, output=test1'. The data will be output in 1100 data file named test1.1 (step value), test1.2........
#A is BDNF activity, B is BDNF mRNA, CEBP is CEBP
dA/dt=(stim + k_1*B^2/(B^2+k_trs^2)*(1-PSI*turn)-kdega*A/(A+K_A2))
dB/dt=((K_min_B +k_2*feed3) - kdegb*B/(B+K_B2))
feed3=(CEBP^2)/(K_BCEBP^2+CEBP^2)*(heav(t2+3600*endh-t))+kbcedbnf*(heav(t-t2-3600*endh))
endh=18
BDNF=A
CREB1=CREBt-pCREB1
CREBt=0.085
pCREB1'=((K_phosC1+feed4)*CREB1-K_dephC1*pCREB1)
feed4=k_Cbdnf*BDNF^2/(BDNF^2+K_bpcreb^2)*(1-PSI*0)
#synthesis OF CEBP protein
CEBP'=((feed2*v_cebp+K_min_C)*(CEBPmax-CEBP)*(1-PSI*turn)-K_dxCBP*CEBP/(CEBP+K_dCEBP))
feed2 =(pCREB1^2)/(k_crece^2+pCREB1^2)*heav(t-t2-3600*starth)+kbpcrebce*heav(t2+3600*starth-t)
starth=6
CEBPmax=0.228
#W1 is pathway 1, W2 is pathway 2, W3 is synaptic weight W1'=((kbasw1+kfw1*(pCREB1-0.0066)/kw1creb*(CEBP-0.076)/kw1cebp*w1^2/(w1^2+kw1^2))*(1-PSI*turn)-kdw1*w1)
w2'=((kbasw2+kfw2*(CEBP-0.076)/kw2cebp*w2^2/(w2^2+kw2^2))*(1-PSI*turn)-kdw2*w2)
w3'=(kfw3*(W1+w2)*(1-PSI*turn)-kdw3*w3)
# stimulus
stim = test1*HEAV(T-t2)*HEAV(dur+t2-T)+0*(1-HEAV(T-t2)*HEAV(dur+t2-T)) t2=10000
# inhibitors
PSI=amp*heav(t-t1)*heav(t1+duration-t)
p amp=0
p turn=0
#ADD ODN #p amp=0.95
#ADD anti-BDNF #p amp=0.8
#ADD PSI #p amp=0.8
#duration for anti-BDNF #duration=3600*6
#duration for ODN #duration=3600*24
#duration for PSI duration=3600*6
# time to start inhbit t1=t2+3600*startIn startIn=24
init A=0.0722924 init B=0.00320135 init pCREB1=0.0066 init CEBP=0.076 init w1=100 init w2=100 init w3=100
#parameter sensitivity analysis K_BCEBP=1*(1+0.03*a4*heav(step+1)*heav(31-step)*HEAV(T-t2+7200)) k_trs=1*(1+0.03*a4*heav(step-30)*heav(62-step)*HEAV(T-t2+7200)) kdega=0.002*(1+0.03*a4*heav(step-61)*heav(93-step)*HEAV(T-t2+7200)) kdegb=0.0000226*(1+0.03*a4*heav(step-92)*heav(124-step)*HEAV(T-t2+7200)) K_bpcreb=5*(1+0.03*a4*heav(step-123)*heav(155-step)*HEAV(T-t2+7200)) K_B2=0.6*(1-0.03*a4*heav(step-154)*heav(186-step)*HEAV(T-t2+7200)) k_crece=2.24*(1+0.03*a4*heav(step-185)*heav(217-step)*HEAV(T-t2+7200)) K_min_B=0.000000078*(1-0.03*a4*heav(step-216)*heav(248-step)*HEAV(T-t2+7200)) k_1=21*(1-0.03*a4*heav(step-247)*heav(279-step)*HEAV(T-t2+7200)) K_dephC1=0.000024*(1+0.03*a4*heav(step-278)*heav(310-step)*HEAV(T-t2+7200)) K_dxCBP=0.00000565*(1+0.03*a4*heav(step-309)*heav(341-step)*HEAV(T-t2+7200)) kbcedbnf=0.00574*(1-0.03*a4*heav(step-340)*heav(372-step)*HEAV(T-t2+7200)) K_phosC1=0.0000008*(1-0.03*a4*heav(step-371)*heav(403-step)*HEAV(T-t2+7200)) k_2=0.00000726*(1-0.03*a4*heav(step-402)*heav(434-step)*HEAV(T-t2+7200)) k_Cbdnf=0.00592*(1-0.03*a4*heav(step-433)*heav(465-step)*HEAV(T-t2+7200)) K_A2=0.6*(1-0.03*a4*heav(step-464)*heav(496-step)*HEAV(T-t2+7200)) v_cebp=0.31*(1-0.03*a4*heav(step-495)*heav(527-step)*HEAV(T-t2+7200)) K_min_C=0.0000158*(1-0.03*a4*heav(step-526)*heav(558-step)*HEAV(T-t2+7200)) K_dCEBP=0.076*(1-0.03*a4*heav(step-557)*heav(589-step)*HEAV(T-t2+7200)) test1=0.03*(1-0.03*a4*heav(step-588)*heav(620-step)*HEAV(T-t2+7200)) dur=60*(1-0.03*a4*heav(step-619)*heav(651-step)*HEAV(T-t2+7200)) kbpcrebce=0.0000089*(1-0.03*a4*heav(step-650)*heav(682-step)*HEAV(T-t2+7200)) kbasw1=0.0004*(1-0.03*a4*heav(step-681)*heav(713-step)*HEAV(T-t2+7200)) kw1creb=0.198*(1+0.03*a4*heav(step-712)*heav(744-step)*HEAV(T-t2+7200)) kw1cebp=0.228*(1+0.03*a4*heav(step-743)*heav(775-step)*HEAV(T-t2+7200)) kfw1=1.2*(1-0.03*a4*heav(step-774)*heav(806-step)*HEAV(T-t2+7200)) kw1=150*(1+0.03*a4*heav(step-805)*heav(837-step)*HEAV(T-t2+7200)) kdw1=1/250000*(1+0.03*a4*heav(step-836)*heav(868-step)*HEAV(T-t2+7200)) kbasw2=1/100000*(1-0.03*a4*heav(step-867)*heav(899-step)*HEAV(T-t2+7200)) kw2cebp=0.228*(1+0.03*a4*heav(step-898)*heav(930-step)*HEAV(T-t2+7200)) kfw2=0.032*(1-0.03*a4*heav(step-929)*heav(961-step)*HEAV(T-t2+7200)) kw2=150*(1+0.03*a4*heav(step-960)*heav(992-step)*HEAV(T-t2+7200)) kdw2=1/10000000*(1+0.03*a4*heav(step-991)*heav(1023-step)*HEAV(T-t2+7200)) kdw3=0.00002*(1+0.03*a4*heav(step-1022)*heav(1054-step)*HEAV(T-t2+7200)) kfw3=0.00001*(1-0.03*a4*heav(step-1053)*heav(1085-step)*HEAV(T-t2+7200))
a4=(step-31*flr(step/31))
aux 0=(T-10000)/(3600*24) aux 1=stim aux 3=BDNF/0.072*100 aux 4=B/0.0032*100 aux 5=pCREB1/0.0066*100 aux 6=CEBP/0.076*100 aux 7=a4
p step=0
@ total=260000, xlo=0, xhi=5000, ylo=0, yhi=10, bounds=10e30, MAXSTOR=1300000,xp=vs, yp=mk,nout=2500, dt=0.05,
@ output=test.txt #@ RANGE=1, RANGEOVER=step, RANGESTEP=1100, RANGELOW=0, RANGEHIGH=1100, RANGERESET=yes, RANGEOLDIC=yes, output=test1
d
This file has been produced by sbmlutils.
Copyright © 2017 Matthias Koenig
Redistribution and use of any part of this model, with or without modification, are permitted provided that the following conditions are met:
Redistributions of this SBML file must retain the above copyright notice, this list of conditions and the following disclaimer.
Redistributions in a different form must reproduce the above copyright notice, this list of conditions and the following disclaimer in the documentation and/or other materials provided with the distribution.


Rules and equations
- d(A)/dt = stim + k_1 * B^2 / (B^2 + k_trs^2) * (1 - PSI * turn) - kdega * A / (A + K_A2)
- d(B)/dt = K_min_B + k_2 * feed3 - kdegb * B / (B + K_B2)
- d(pCREB1)/dt = (K_phosC1 + feed4) * CREB1 - K_dephC1 * pCREB1
- d(CEBP)/dt = (feed2 * v_cebp + K_min_C) * (CEBPmax - CEBP) * (1 - PSI * turn) - K_dxCBP * CEBP / (CEBP + K_dCEBP)
- d(W1)/dt = (kbasw1 + kfw1 * (pCREB1 - 0.0066) / kw1creb * (CEBP - 0.076) / kw1cebp * w1^2 / (w1^2 + kw1^2)) * (1 - PSI * turn) - kdw1 * w1
- d(w2)/dt = (kbasw2 + kfw2 * (CEBP - 0.076) / kw2cebp * w2^2 / (w2^2 + kw2^2)) * (1 - PSI * turn) - kdw2 * w2
- d(w3)/dt = kfw3 * (W1 + w2) * (1 - PSI * turn) - kdw3 * w3
- feed3 = CEBP^2 / (K_BCEBP^2 + CEBP^2) * heav(t2 + 3600 * endh - t) + kbcedbnf * heav(t - t2 - 3600 * endh)
- endh = 18
- BDNF = A
- CREB1 = CREBt - pCREB1
- CREBt = 0.085
- feed4 = k_Cbdnf * BDNF^2 / (BDNF^2 + K_bpcreb^2) * (1 - PSI * 0)
- feed2 = pCREB1^2 / (k_crece^2 + pCREB1^2) * heav(t - t2 - 3600 * starth) + kbpcrebce * heav(t2 + 3600 * starth - t)
- starth = 6
- CEBPmax = 0.228
- stim = test1 * HEAV(T - t2) * HEAV(dur + t2 - T) + 0 * (1 - HEAV(T - t2) * HEAV(dur + t2 - T))
- t2 = 10000
- PSI = amp * heav(t - t1) * heav(t1 + duration - t)
- duration = 3600 * 6
- t1 = t2 + 3600 * startIn
- startIn = 24
- K_BCEBP = 1 * (1 + 0.03 * a4 * heav(step + 1) * heav(31 - step) * HEAV(T - t2 + 7200))
- k_trs = 1 * (1 + 0.03 * a4 * heav(step - 30) * heav(62 - step) * HEAV(T - t2 + 7200))
- kdega = 0.002 * (1 + 0.03 * a4 * heav(step - 61) * heav(93 - step) * HEAV(T - t2 + 7200))
- kdegb = 2.26e-05 * (1 + 0.03 * a4 * heav(step - 92) * heav(124 - step) * HEAV(T - t2 + 7200))
- K_bpcreb = 5 * (1 + 0.03 * a4 * heav(step - 123) * heav(155 - step) * HEAV(T - t2 + 7200))
- K_B2 = 0.6 * (1 - 0.03 * a4 * heav(step - 154) * heav(186 - step) * HEAV(T - t2 + 7200))
- k_crece = 2.24 * (1 + 0.03 * a4 * heav(step - 185) * heav(217 - step) * HEAV(T - t2 + 7200))
- K_min_B = 7.8e-08 * (1 - 0.03 * a4 * heav(step - 216) * heav(248 - step) * HEAV(T - t2 + 7200))
- k_1 = 21 * (1 - 0.03 * a4 * heav(step - 247) * heav(279 - step) * HEAV(T - t2 + 7200))
- K_dephC1 = 2.4e-05 * (1 + 0.03 * a4 * heav(step - 278) * heav(310 - step) * HEAV(T - t2 + 7200))
- K_dxCBP = 5.65e-06 * (1 + 0.03 * a4 * heav(step - 309) * heav(341 - step) * HEAV(T - t2 + 7200))
- kbcedbnf = 0.00574 * (1 - 0.03 * a4 * heav(step - 340) * heav(372 - step) * HEAV(T - t2 + 7200))
- K_phosC1 = 8e-07 * (1 - 0.03 * a4 * heav(step - 371) * heav(403 - step) * HEAV(T - t2 + 7200))
- k_2 = 7.26e-06 * (1 - 0.03 * a4 * heav(step - 402) * heav(434 - step) * HEAV(T - t2 + 7200))
- k_Cbdnf = 0.00592 * (1 - 0.03 * a4 * heav(step - 433) * heav(465 - step) * HEAV(T - t2 + 7200))
- K_A2 = 0.6 * (1 - 0.03 * a4 * heav(step - 464) * heav(496 - step) * HEAV(T - t2 + 7200))
- v_cebp = 0.31 * (1 - 0.03 * a4 * heav(step - 495) * heav(527 - step) * HEAV(T - t2 + 7200))
- K_min_C = 1.58e-05 * (1 - 0.03 * a4 * heav(step - 526) * heav(558 - step) * HEAV(T - t2 + 7200))
- K_dCEBP = 0.076 * (1 - 0.03 * a4 * heav(step - 557) * heav(589 - step) * HEAV(T - t2 + 7200))
- test1 = 0.03 * (1 - 0.03 * a4 * heav(step - 588) * heav(620 - step) * HEAV(T - t2 + 7200))
- dur = 60 * (1 - 0.03 * a4 * heav(step - 619) * heav(651 - step) * HEAV(T - t2 + 7200))
- kbpcrebce = 8.9e-06 * (1 - 0.03 * a4 * heav(step - 650) * heav(682 - step) * HEAV(T - t2 + 7200))
- kbasw1 = 0.0004 * (1 - 0.03 * a4 * heav(step - 681) * heav(713 - step) * HEAV(T - t2 + 7200))
- kw1creb = 0.198 * (1 + 0.03 * a4 * heav(step - 712) * heav(744 - step) * HEAV(T - t2 + 7200))
- kw1cebp = 0.228 * (1 + 0.03 * a4 * heav(step - 743) * heav(775 - step) * HEAV(T - t2 + 7200))
- kfw1 = 1.2 * (1 - 0.03 * a4 * heav(step - 774) * heav(806 - step) * HEAV(T - t2 + 7200))
- kw1 = 150 * (1 + 0.03 * a4 * heav(step - 805) * heav(837 - step) * HEAV(T - t2 + 7200))
- kdw1 = 1 / 250000 * (1 + 0.03 * a4 * heav(step - 836) * heav(868 - step) * HEAV(T - t2 + 7200))
- kbasw2 = 1 / 100000 * (1 - 0.03 * a4 * heav(step - 867) * heav(899 - step) * HEAV(T - t2 + 7200))
- kw2cebp = 0.228 * (1 + 0.03 * a4 * heav(step - 898) * heav(930 - step) * HEAV(T - t2 + 7200))
- kfw2 = 0.032 * (1 - 0.03 * a4 * heav(step - 929) * heav(961 - step) * HEAV(T - t2 + 7200))
- kw2 = 150 * (1 + 0.03 * a4 * heav(step - 960) * heav(992 - step) * HEAV(T - t2 + 7200))
- kdw2 = 1 / 10000000 * (1 + 0.03 * a4 * heav(step - 991) * heav(1023 - step) * HEAV(T - t2 + 7200))
- kdw3 = 2e-05 * (1 + 0.03 * a4 * heav(step - 1022) * heav(1054 - step) * HEAV(T - t2 + 7200))
- kfw3 = 1e-05 * (1 - 0.03 * a4 * heav(step - 1053) * heav(1085 - step) * HEAV(T - t2 + 7200))
- a4 = step - 31 * flr(step / 31)
- (variable not named in the file) = (T - 10000) / (3600 * 24)
- (variable not named in the file) = stim
- (variable not named in the file) = BDNF / 0.072 * 100
- (variable not named in the file) = B / 0.0032 * 100
- (variable not named in the file) = pCREB1 / 0.0066 * 100
- (variable not named in the file) = CEBP / 0.076 * 100
- (variable not named in the file) = a4

Functions
- max(x, y) = {x if x > y; otherwise y}
- min(x, y) = {x if x < y; otherwise y}
- heav(x) = {0 if x < 0; 0.5 if x = 0; 1 if x > 0}

Parameters
amp = 0; turn = 0; A = 0.0722924; B = 0.00320135; pCREB1 = 0.0066; CEBP = 0.076; w1 = 100; w2 = 100; w3 = 100; step = 0; W1